A KEGG module

[Reaction steps]
(1) Putrescine => gamma-L-Glutamylputrescine. ATP + L-Glutamate + Putrescine <=> ADP + Orthophosphate + gamma-L-Glutamylputrescine (R07414, EC 6.3.1.11); catalysed by gamma-glutamylputrescine synthase (puuA, K09470). Genes: E. coli puuA.
(2) gamma-L-Glutamylputrescine => gamma-Glutamyl-gamma-aminobutyraldehyde. gamma-L-Glutamylputrescine + H2O + Oxygen <=> gamma-Glutamyl-gamma-aminobutyraldehyde + Ammonia + Hydrogen peroxide (R07415, EC 1.4.3.-); catalysed by gamma-glutamylputrescine oxidase (puuB, ordL, K09471). Genes: E. coli puuB.
(3) gamma-Glutamyl-gamma-aminobutyraldehyde => 4-(L-gamma-Glutamylamino)butanoate. gamma-Glutamyl-gamma-aminobutyraldehyde + NAD+ + H2O <=> 4-(L-gamma-Glutamylamino)butanoate + NADH + H+ (R07417, EC 1.2.1.99, 1.2.1.-); catalysed by 4-(gamma-glutamylamino)butanal dehydrogenase (puuC, aldH, K09472). Genes: E. coli puuC. Alternatively: gamma-Glutamyl-gamma-aminobutyraldehyde + NADP+ + H2O <=> 4-(L-gamma-Glutamylamino)butanoate + NADPH + H+ (R07418, EC 1.2.1.99); catalysed by 4-(gamma-glutamylamino)butanal dehydrogenase (puuC, aldH, K09472). Genes: E. coli puuC.
(4) 4-(L-gamma-Glutamylamino)butanoate => 4-Aminobutanoate. 4-(L-gamma-Glutamylamino)butanoate + H2O <=> 4-Aminobutanoate + L-Glutamate (R07419, EC 3.5.1.94); catalysed by gamma-glutamyl-gamma-aminobutyrate hydrolase (puuD, K09473). Genes: E. coli puuD.

[Required orthologs, block by block]
(1) gamma-glutamylputrescine synthase (puuA, K09470)
(2) gamma-glutamylputrescine oxidase (puuB, ordL, K09471)
(3) 4-(gamma-glutamylamino)butanal dehydrogenase (puuC, aldH, K09472)
(4) gamma-glutamyl-gamma-aminobutyrate hydrolase (puuD, K09473)

[Logical definition]
K09470 K09471 K09472 K09473

[Organisms with the complete set]
* 217 genomes: Bacteria 216, Other 1
* Including Escherichia coli K-12 MG1655

Name of this module: GABA biosynthesis, prokaryotes, putrescine => GABA
KEGG module M00136
Class: Pathway modules > Amino acid metabolism > Polyamine biosynthesis

[Pathways]
* Arginine and proline metabolism (map00330)
* Metabolic pathways (map01100)
